Primary bile acid biosynthesis in an organism that the file does not name
Subsystem of Published model mus_musculus, a genome-scale metabolic model of an organism that the file does not name. It holds 13 reactions.
The model file names no subsystems; reactions are grouped by the subsystem or pathway that their identifiers have in BiGG, VMH, KEGG or MetaCyc, so a group may be only a fragment of its pathway.

reaction | equation | compartment | EC | gene rule | PMID
R01463: Cholesterol,NADPH:oxygen oxidoreductase (7alpha-hydroxylating) | NADPH + Oxygen + H+ + Cholesterol -> H2O + 7alpha-Hydroxycholesterol | cytosol | - | - | -
R02794: Cholate:CoA ligase (AMP-forming) | ATP + 3alpha,7alpha,12alpha-Trihydroxy-5beta-cholanate -> Pyrophosphate + AMP + Choloyl-CoA | cytosol | - | - | -
R03719_mt: Propanoyl-CoA:acetyl-CoA C-acyltransferase | CoA_mt + 3alpha,7alpha,12alpha-Trihydroxy-5beta-24-oxocholestanoyl-CoA_mt -> Propanoyl-CoA_mt + Choloyl-CoA_mt | mitochondria | - | - | -
R03974: Chenodeoxycholate:CoA ligase (AMP-forming) | Pyrophosphate + AMP + Chenodeoxycholoyl-CoA -> ATP + Chenodeoxycholate | cytosol | - | - | -
R04806_mt: 5beta-cholestane-3alpha,7alpha-diol,NADPH:oxygen oxidoreductase | NADPH_mt [mitochondria] + Oxygen_mt [cytosol] + H+_mt [cytosol] + 3alpha,7alpha-Dihydroxy-5beta-cholestane_mt [mitochondria] -> H2O_mt [cytosol] + NADP+_mt [mitochondria] + 3alpha,7alpha,26-Trihydroxy-5beta-cholestane_mt [mitochondria] | several | - | - | -
R04807_mt: 5beta-Cholestane-3alpha,7alpha,12alpha-triol,NADPH:oxygen | NADPH_mt [mitochondria] + Oxygen_mt [cytosol] + H+_mt [cytosol] + 3alpha,7alpha,12alpha-Trihydroxy-5beta-cholestane_mt [mitochondria] -> H2O_mt [cytosol] + NADP+_mt [mitochondria] + 3alpha,7alpha,12alpha,26-Tetrahydroxy-5beta-cholestane_mt [mitochondria] | several | - | - | -
R04810: rxn03287 | 3alpha,7alpha,24-Trihydroxy-5beta-cholestanoyl-CoA -> NADH + 3alpha,7alpha-Dihydroxy-5beta-24-oxocholestanoyl-CoA | cytosol | - | - | -
R04811: Propanoyl-CoA:acetyl-CoA C-acyltransferase | 3alpha,7alpha-Dihydroxy-5beta-24-oxocholestanoyl-CoA -> Propanoyl-CoA + Chenodeoxyglycocholoyl-CoA | cytosol | - | - | -
R04811_mt: Propanoyl-CoA:acetyl-CoA C-acyltransferase | CoA_mt + 3alpha,7alpha-Dihydroxy-5beta-24-oxocholestanoyl-CoA_mt -> Propanoyl-CoA_mt + Chenodeoxyglycocholoyl-CoA_mt | mitochondria | - | - | -
R04812: rxn03289 | 3alpha,7alpha,12alpha,24-Tetrahydroxy-5beta-cholestanoyl-CoA <-> NADH + 3alpha,7alpha,12alpha-Trihydroxy-5beta-24-oxocholestanoyl-CoA | cytosol | - | - | -
R03719: Propanoyl-CoA:acetyl-CoA C-acyltransferase | 3alpha,7alpha,12alpha-Trihydroxy-5beta-24-oxocholestanoyl-CoA -> Propanoyl-CoA + Choloyl-CoA | cytosol | - | - | -
R04817: 7alpha-Hydroxy-5beta-cholestan-3-one:(acceptor) | NADPH + H+ + 7alpha-Hydroxycholest-4-en-3-one -> 7alpha-Hydroxy-5beta-cholestan-3-one | cytosol | - | - | -
R04823: 7alpha,12alpha-Dihydroxy-5beta-cholestan-3-one:(acceptor) | NADPH + H+ + 7alpha,12alpha-Dihydroxycholest-4-en-3-one -> 7alpha,12alpha-Dihydroxy-5beta-cholestan-3-one | cytosol | - | - | -